Hspa9 (MGI:MGI:96245)
GO-CAM causal activity model. Organism: Mus musculus.

Annotated activities:
- Hspa9 acts causally upstream of or within protein export from nucleus [direct assay: PMID 11900485]
- Hspa9 has protein binding; input Dnaja3 [physical interaction: PMID 14993262]
- Hspa9 has protein binding; input Trp53 [physical interaction: PMID 11900485]
Other statements:
- Hspa9 (located in cytoplasm) [author statement supported by traceable reference: PMID 11900485]
- Hspa9 (located in mitochondrial matrix) [direct assay: PMID 28376086]
- Hspa9 (located in mitochondrion (part of brain)) [high throughput direct assay: PMID 14651853]
- Hspa9 (located in mitochondrion (part of heart)) [high throughput direct assay: PMID 14651853]
- Hspa9 (located in mitochondrion (part of liver)) [high throughput direct assay: PMID 14651853]
- Hspa9 (located in mitochondrion (part of metanephros)) [high throughput direct assay: PMID 14651853]
- Hspa9 (located in mitochondrion) [sequence orthology: PMID 7896880]